Organism: Homo sapiens
Modification: phosphorylation

Substrates and sites (the sources may list a subunit or partner of the modifying enzyme):
- AMPH: Ser272 [HPRD, PhosphoSite, phosphoELM]; Ser276 [HPRD, PhosphoSite, phosphoELM]; Ser285 [HPRD, PhosphoSite, phosphoELM]
- CDK16: Ser169 [HPRD, PhosphoSite, phosphoELM]
- CSNK2A1: Thr344 [HPRD, PhosphoSite, phosphoELM]; Thr360 [HPRD, PhosphoSite, phosphoELM]; Ser362 [HPRD, PhosphoSite, phosphoELM]; Ser370 [HPRD, PhosphoSite, phosphoELM]
- CSNK2B: Ser209 [HPRD, PhosphoSite, phosphoELM]
- DAB1: Ser491 [HPRD, PhosphoSite, phosphoELM]; Ser515 [HPRD, phosphoELM]
- ESR1: Ser104 [HPRD, PhosphoSite, phosphoELM]; Ser106 [HPRD, PhosphoSite, phosphoELM]
- ETS2: Ser220 [PhosphoSite, SIGNOR; PMID 24218572]; Ser225 [PhosphoSite, SIGNOR; PMID 24218572]
- FZR1: Ser151 [HPRD, PhosphoSite, phosphoELM]; Ser163 [HPRD, PhosphoSite, phosphoELM]
- GRIN2A: Ser1232 [HPRD, phosphoELM]
- KIF11: Thr926 [HPRD, PhosphoSite, phosphoELM]
- LMNA: Thr19 [HPRD, PhosphoSite, phosphoELM]; Ser22 [HPRD, PhosphoSite, phosphoELM]
- LMNB1: Ser23 [HPRD, PhosphoSite, phosphoELM]; Ser393 [HPRD, PhosphoSite, phosphoELM]
- MAP2K1: Thr286 [HPRD, PhosphoSite, phosphoELM]
- MAPT: Ser537 [HPRD, PhosphoSite, phosphoELM]; Thr540 [HPRD, PhosphoSite, phosphoELM]; Thr547 [HPRD, PhosphoSite, phosphoELM]; Thr552 [HPRD, PhosphoSite, phosphoELM]; Thr566 [HPRD, PhosphoSite, phosphoELM]; Ser570 [HPRD, PhosphoSite, phosphoELM]; Thr708 [HPRD, PhosphoSite, phosphoELM]; Ser731 [HPRD, PhosphoSite, phosphoELM]; Ser739 [HPRD, PhosphoSite, phosphoELM]
- MIR9-1HG: Ser60 [phosphoELM]
- MYOD1: Ser201 [phosphoELM]
- NES: Thr315 [HPRD, PhosphoSite, phosphoELM]; Thr1299 [HPRD, phosphoELM]
- PAK1: Thr212 [HPRD, PhosphoSite, phosphoELM]
- PPP1CA: Thr331 [HPRD, PhosphoSite, phosphoELM]
- PPP1R1B: Thr75 [HPRD, PhosphoSite, phosphoELM]
- PSEN1: Thr354 [HPRD, PhosphoSite, phosphoELM]
- PTPN1: Ser386 [HPRD, PhosphoSite, phosphoELM]
- RAB4A: Ser204 [HPRD, PhosphoSite, phosphoELM]
- RB1: Ser249 [HPRD, PhosphoSite, phosphoELM]; Thr252 [HPRD, PhosphoSite, phosphoELM]; Thr373 [HPRD, PhosphoSite, phosphoELM]; Ser807 [HPRD, PhosphoSite, phosphoELM]; Ser811 [HPRD, PhosphoSite, phosphoELM]
- RBL2: Ser413 [HPRD, PhosphoSite, phosphoELM]; Thr417 [HPRD, PhosphoSite, phosphoELM]; Thr642 [HPRD, PhosphoSite, phosphoELM]; Ser662 [HPRD, PhosphoSite, phosphoELM]; Ser688 [HPRD, PhosphoSite, phosphoELM]; Thr694 [HPRD, PhosphoSite, phosphoELM]; Ser1044 [HPRD, PhosphoSite, phosphoELM]; Ser1068 [HPRD, PhosphoSite, phosphoELM]; Ser1080 [HPRD, PhosphoSite, phosphoELM]; Thr1097 [HPRD, PhosphoSite, phosphoELM]; Ser1112 [HPRD, PhosphoSite, phosphoELM]
- SRC: Ser75 [HPRD, PhosphoSite, phosphoELM]
- STMN1: Ser38 [HPRD, PhosphoSite, phosphoELM]
- SYN1: Ser551 [HPRD, PhosphoSite, phosphoELM]
- TP53: Ser33 [HPRD, PhosphoSite, phosphoELM]

Enzyme: CDK10
Protein name: Cyclin-dependent kinase 10